MK2i peptide
Homo sapiens, Comparative Toxicogenomics Database, MeSH C540575

MK2i peptide results in decreased expression of protein:
- CCN2 (PMID 20864298)

MK2i peptide results in decreased phosphorylation of protein:
- HSPB1 (PMID 20864298)

Interactions in context:
- [TGFB1 protein co-treated with MK2i peptide] results in decreased expression of ATP5MG protein (PMID 20864298)
- [TGFB1 protein co-treated with MK2i peptide] results in decreased expression of BASP1 protein (PMID 20864298)
- [TGFB1 protein co-treated with MK2i peptide] results in decreased expression of CALD1 protein (PMID 20864298)
- [TGFB1 protein co-treated with MK2i peptide] results in decreased expression of CALR protein (PMID 20864298)
- [TGFB1 protein co-treated with MK2i peptide] results in decreased expression of COL1A1 protein (PMID 20864298)
- [TGFB1 protein co-treated with MK2i peptide] results in decreased expression of CRYAB protein (PMID 20864298)
- [TGFB1 protein co-treated with MK2i peptide] results in decreased expression of FKBP1A protein (PMID 20864298)
- [TGFB1 protein co-treated with MK2i peptide] results in decreased expression of GLRX protein (PMID 20864298)
- [TGFB1 protein co-treated with MK2i peptide] results in decreased expression of GSTM3 protein (PMID 20864298)
- [TGFB1 protein co-treated with MK2i peptide] results in decreased expression of GSTO1 protein (PMID 20864298)
- [TGFB1 protein co-treated with MK2i peptide] results in decreased expression of HNRNPA2B1 protein (PMID 20864298)
- [TGFB1 protein co-treated with MK2i peptide] results in decreased expression of HNRNPD protein (PMID 20864298)
- [TGFB1 protein co-treated with MK2i peptide] results in decreased expression of HSPB1 protein (PMID 20864298)
- [TGFB1 protein co-treated with MK2i peptide] results in decreased expression of NME1 protein (PMID 20864298)
- [TGFB1 protein co-treated with MK2i peptide] results in decreased expression of RL23 protein (PMID 20864298)
- [TGFB1 protein co-treated with MK2i peptide] results in decreased expression of RPL27 protein (PMID 20864298)
- [TGFB1 protein co-treated with MK2i peptide] results in decreased expression of TPM4 protein (PMID 20864298)
- [TGFB1 protein co-treated with MK2i peptide] results in decreased expression of VDAC1 protein (PMID 20864298)
- [TGFB1 protein co-treated with MK2i peptide] results in decreased expression of ZYX protein (PMID 20864298)
